Peptidoglycan biosynthesis in Corynebacterium striatum
Subsystem of iCstr1197FB23 (BioModels MODEL2304270003), a genome-scale metabolic model of Corynebacterium striatum. It holds 6 reactions and 8 genes.

1. D-alanine-D-alanine ligase (reversible) (ALAALAr), EC 6.3.2.4
   2 D-Alanine + ATP <-> ADP + D-Alanyl-D-alanine + H+ + Phosphate  (default)
   Genes: I6J27_07375 or I6J27_10060

2. UDP-N-acetylglucosamine 1-carboxyvinyltransferase (UAGCVT), EC 2.5.1.7
   Phosphoenolpyruvate + UDP-N-acetyl-D-glucosamine -> Phosphate + UDP-N-acetyl-3-O-(1-carboxyvinyl)-D-glucosamine  (default)
   Genes: I6J27_05410

3. UDP-N-acetylenolpyruvoylglucosamine reductase (UAPGR), EC 1.3.1.98
   H+ + NADPH + UDP-N-acetyl-3-O-(1-carboxyvinyl)-D-glucosamine -> NADP+ + UDP-N-acetylmuramate  (default)
   Genes: I6J27_10950 or I6J27_01190

4. UDP-N-acetylmuramoyl-L-alanine synthetase (UAMAS), EC 6.3.2.8
   L-Alanine + ATP + UDP-N-acetylmuramate -> ADP + H+ + Phosphate + UDP-N-acetylmuramoyl-L-alanine  (default)
   Genes: I6J27_07370

5. UDP-N-acetylmuramoyl-L-alanyl-D-glutamate synthetase (UAMAGS), EC 6.3.2.9
   ATP + D-Glutamate + UDP-N-acetylmuramoyl-L-alanine -> ADP + H+ + Phosphate + UDP-N-acetylmuramoyl-L-alanyl-D-glutamate  (default)
   Genes: I6J27_07355

6. UDP-N-acetylglucosamine-N-acetylmuramyl-(pentapeptide)pyrophosphoryl-undecaprenol N-acetylglucosamine transferase (UAGPT3), EC 2.4.1.227
   UDP-N-acetyl-D-glucosamine + Undecaprenyl-diphospho-N-acetylmuramoyl-L-alanyl-D-glutamyl-meso-2,6-diaminopimeloyl-D-alanyl-D-alanine -> H+ + Undecaprenyl-diphospho-N-acetylmuramoyl-(N-acetylglucosamine)-L-ala-D-glu-meso-2,6-diaminopimeloyl-D-ala-D-ala + UDP  (default)
   Genes: I6J27_07365